Organism: Rickettsia rickettsii (strain Iowa)

Sub-pathway: dUMP from dCTP (dUTP route)
Step 2 of 2: Deoxyuridine 5'-triphosphate nucleotidohydrolase, gene dut (RrIowa_0653), UniProt B0BXE1, EC 3.6.1.23
  dUTP + H2O = dUMP + diphosphate + H(+) [RHEA:10248]
  Cofactors: Mg(2+)
  Evidence for the pathway: by sequence model

Pathway: dUMP biosynthesis (pyrimidine metabolism) in Rickettsia rickettsii (strain Iowa).
